Haecon_GEMv05: Triacylglycerol synthesis
Organism: Haemonchus contortus
1 reaction.

- acylglycerone-phosphate + H+ + NADPH -> NADP+ + Lysophosphatidic Acid in the peroxisome. Acyl-DHAP Reductase (EC 1.1.1.101), no gene assigned. PMID 23026158, 15376627.